# latia-luciferin,hydrogen-donor:oxygen oxidoreductase (demethylating)
KEGG reaction R03907

## Equation
Latia luciferin + Reduced acceptor + 2 Oxygen <=> Oxidized Latia luciferin + hn + Formate + Acceptor + CO2 + H2O

## Compounds
H2O (C00001, H2O)
Oxygen (C00007, O2)
CO2 (C00011, CO2)
Acceptor (C00028)
Reduced acceptor (C00030)
Formate (C00058, CH2O2)
hn (C00205)
Latia luciferin (C02293, C15H24O2)
Oxidized Latia luciferin (C03527, C13H22O)

## Substrate-product pairs
Latia luciferin / Oxidized Latia luciferin (RC01023)
Formate / Latia luciferin (RC02473)

## Enzymes
Latia-luciferin monooxygenase (demethylating) (EC 1.14.99.21)

## Cross-references
RHEA: 12680
